coagulin biosynthetic gene cluster from Bacillus coagulans (MIBiG BGC0000617)

Organism: Bacillus coagulans (NCBI taxon 1398)
Biosynthetic class: ribosomal, RiPP
Locus: AF300457.1
Annotation: completeness unknown, quality questionable.

Compounds
- coagulin: bioactivity: antibacterial

Genes, in cluster order
- coaA (AAG28763.1; 62 aa, + strand): CoaA. predicted role: biosynthetic; domains Bacteriocin_II
- coaB (AAG28764.1; 112 aa, + strand): CoaB
- coaC (AAG28765.1; 174 aa, + strand): CoaC
- coaD (AAG28766.1; 724 aa, + strand): CoaD. predicted role: biosynthetic; domains Peptidase_C39, TIGR01193
- mob_pre (AAG28767.1; 474 aa, - strand): Mob/Pre

References: PMID 11097892